Organism: Homo sapiens
EC: 3.1.4.4

Function:
May have a role in signal-induced cytoskeletal regulation and/or endocytosis (By similarity).

Reactions catalysed:
PA(16:0/16:0) => PE(16:0/16:0)

Enzyme or complex: Phospholipase D2 (PLD2, UniProt O14939)